Reaction: O2 + Methyl alpha-D-galactopyranoside <-> H2O2 + Methyl alpha-D-galacto-hexodialdopyranoside (SABIO-RK)

Gibberella zeae: galactose oxidase (EC 1.1.3.9), GAOA (P0CS93). Source: Structural and kinetic studies of a series of mutants of galactose oxidase identified by directed evolution (PMID 15047910).
  O2 + Methyl alpha-D-galactopyranoside => Methyl alpha-D-galacto-hexodialdopyranoside + H2O2; cofactor Cu2+; rate law Michaelis-Menten; recombinant; pH 7, 25 °C; kcat/Km(Methyl alpha-D-galactopyranoside) 1.78e+04 ± 1700 M^-1 s^-1, concentration(unknown compound) 0.0001625 to 0.001 mg/ml, Km(Methyl alpha-D-galactopyranoside) 0.056 ± 0.005 M, concentration(Methyl alpha-D-galactopyranoside) 0.01 to 0.7 M, kcat 995 ± 34 s^-1
  Methyl alpha-D-galactopyranoside + O2 => H2O2 + Methyl alpha-D-galacto-hexodialdopyranoside; cofactor Cu2+
  O2 + Methyl alpha-D-galactopyranoside => H2O2 + Methyl alpha-D-galacto-hexodialdopyranoside; cofactor Cu2+
  Methyl alpha-D-galactopyranoside + O2 => Methyl alpha-D-galacto-hexodialdopyranoside + H2O2; cofactor Cu2+
  O2 + Methyl alpha-D-galactopyranoside => Methyl alpha-D-galacto-hexodialdopyranoside + H2O2; cofactor Cu2+